Uncharacterized protein YdfC (ydfC, UniProt P21418)

Organism: Escherichia coli K-12

Reactions it takes part in:
hypothetical 8.3 kD protein => Uncharacterized protein YdfC